EC 1.1.1.367: UDP-2-acetamido-2,6-beta-L-arabino-hexul-4-ose reductase (BRENDA)
Reaction: UDP-2-acetamido-2,6-dideoxy-beta-L-talose + NAD(P)+ = UDP-2-acetamido-2,6-beta-L-arabino-hexul-4-ose + NAD(P)H + H+
Class: Oxidoreductases > Acting on the CH-OH group of donors > With NAD+ or NADP+ as acceptor
Synonyms: Cap5F, CapF, capsular polysaccharide synthesis enzyme, O11 O-antigen biosynthesis associated epimerase, WbjC
MetaCyc pathways: UDP-N-acetyl-beta-L-fucosamine biosynthesis; UDP-N-acetyl-beta-L-quinovosamine biosynthesis

Miyafusa, T.; Tanaka, Y.; Kuroda, M.; Ohta, T.; Tsumoto, K. Expression, purification, crystallization and preliminary diffraction analysis of CapF, a capsular polysaccharide-synthesis enzyme from Staphylococcus aureus (2008), Acta Crystallogr. Sect. F, 64, 512-515.
Organisms: Staphylococcus aureus, Staphylococcus aureus ATCC 700699
Protein: A0A0H3JP37 [Staphylococcus aureus, Staphylococcus aureus ATCC 700699]
Natural substrates and products: UDP-2-acetamido-2,6-dideoxy-beta-L-talose + NAD(P)+ -> UDP-2-acetamido-2,6-beta-L-arabino-hexul-4-ose + NAD(P)H + H+ (part of the biosynthesis of UDP-N-acetyl-L-fucosamine) [Staphylococcus aureus, Staphylococcus aureus ATCC 700699]
Substrates and products: UDP-2-acetamido-2,6-dideoxy-beta-L-talose + NAD(P)+ -> UDP-2-acetamido-2,6-beta-L-arabino-hexul-4-ose + NAD(P)H + H+ (UDP-2-acetamido-2,6-dideoxy-beta-L-talose i.e. UDP-N-acetyl-beta-L-pneumosamine) [Staphylococcus aureus, Staphylococcus aureus ATCC 700699]
Cofactors: NAD(P)H [Staphylococcus aureus]
Crystal structure: hanging-drop vapour-diffusion method, optimization of the crystallization conditions by differential scanning calorimetry affords a crystal of selenomethionine-substituted enzyme that diffracts to a resolution of 2.80 A. The crystals belong to space group P3(2)21, with unit-cell parameters a = b = 119.6, c = 129.5 A [Staphylococcus aureus]
Cloning: expression in Escherichia coli [Staphylococcus aureus]
Names used: CapF [Staphylococcus aureus]

Mulrooney, E.F.; Poon, K.K.; McNally, D.J.; Brisson, J.R.; Lam, J.S. Biosynthesis of UDP-N-acetyl-L-fucosamine, a precursor to the biosynthesis of lipopolysaccharide in Pseudomonas aeruginosa serotype O11 (2005), J. Biol. Chem., 280, 19535-19542.
Organisms: Pseudomonas aeruginosa, Pseudomonas aeruginosa O11
Substrates and products: UDP-2-acetamido-2,6-dideoxy-beta-L-arabino-4-hexulose + NADPH + H+ -> UDP-2-acetamido-2,6-dideoxy-beta-L-talose + NADP+ + H+ (product: product of enzyme WbjC. WbjC is bifunctional, catalyzing C3 epimerization of UDP-2-acetamido-2,6-dideoxy-beta-L-arabino-4-hexulose, the second intermediate of the pathway followed by reduction at C4) [Pseudomonas aeruginosa, Pseudomonas aeruginosa O11]
Names used: WbjC [Pseudomonas aeruginosa]

Miyafusa, T.; Caaveiro, J.M.; Tanaka, Y.; Tsumoto, K. Crystal structure of the enzyme CapF of Staphylococcus aureus reveals a unique architecture composed of two functional domains (2012), Biochem. J., 443, 671-680.
Organisms: Staphylococcus aureus, Staphylococcus aureus ATCC 700699
Protein: A0A0H3JP37 [Staphylococcus aureus, Staphylococcus aureus ATCC 700699]
Substrates and products: UDP-2-acetamido-2,6-dideoxy-beta-L-arabino-4-hexulose + NADPH + H+ -> UDP-2-acetamido-2,6-dideoxy-beta-L-talose + NADP+ + H+ (product: reaction proceeeds via the intermediate UDP-2-acetamido-2,6-dideoxy-beta-L-lyxo-4-hexulose) [Staphylococcus aureus, Staphylococcus aureus ATCC 700699]
Cofactors: NADPH (cofactor is essential only for the reduction reaction, NAPH binding is enthalpy-driven) [Staphylococcus aureus]
Metals and ions: Zn2+ (the C-terminal domain of the enzyme displays a standard cupin fold with a Zn2+ ion bound deep in the binding pocket of the beta-barrel) [Staphylococcus aureus]
Variants: F297Y (mutation in the second co-ordination sphere of Zn2+, mutant exerts a minor effect on catalytic activity) [Staphylococcus aureus]; H290L (mutation in he coordination sphere of Zn2+. Mutant maintains a native-like dimeric conformation in solution, but does not generate a final product) [Staphylococcus aureus]; H337L (mutant displays diminished thermal stability) [Staphylococcus aureus]; S94A/Y103A (catalytic site of the short-chain dehydrogenase/reductase domain. Mutant maintains a native-like dimeric conformation in solution, but does not generate a final product. Addition of the reductase domain rescue the enzymatic activity) [Staphylococcus aureus]; T364Y F297Y (mutation in the second co-ordination sphere of Zn2+, mutant exerts a minor effect on catalytic activity) [Staphylococcus aureus]
Crystal structure: in an open form of the apoenzyme. Enzyme CapF is a homodimer displaying a characteristic dumb-bell-shaped architecture composed of two domains. The N-terminal domain (residues 1-252) adopts a Rossmann fold belonging to the short-chain dehydrogenase/reductase family of proteins. The C-terminal domain (residues 252-369) displays a standard cupin fold with a Zn2+ ion bound deep in the binding pocket of the beta-barrel. The cupin domain is necessary for the C3-epimerization of UDP-4-hexulose. The N-terminal domain catalyses the NADPH-dependent reduction of the intermediate species generated by the cupin domain. A thermodynamic switch governs the attachment and release of the coenzyme NADPH during each catalytic cycle. suggesting that the binding of coenzyme to CapF facilitates a disorder-to-order transition in the catalytic loop of the reductase (N-terminal) domain [Staphylococcus aureus]
Names used: Cap5F [Staphylococcus aureus]; CapF [Staphylococcus aureus]; capsular polysaccharide synthesis enzyme [Staphylococcus aureus]

Kneidinger, B.; ORiordan, K.; Li, J.; Brisson, J.; Lee, J.; Lam, J. Three highly conserved proteins catalyze the conversion of UDP-N-acetyl-D-glucosamine to precursors for the biosynthesis of O antigen in Pseudomonas aeruginosa O11 and capsule in Staphylococcus aureus type 5: Implications for the UDP-N-acetyl-L-fucosamine (2003), J. Biol. Chem., 278, 3615-3627.
Organisms: Pseudomonas aeruginosa, Pseudomonas aeruginosa O11, Staphylococcus aureus, Staphylococcus aureus Newman
Protein: cap5F (P95700) [Staphylococcus aureus, Staphylococcus aureus Newman]
Substrates and products: UDP-2-acetamido-2,6-dideoxy-beta-L-arabino-4-hexulose + NADPH + H+ -> UDP-2-acetamido-2,6-dideoxy-beta-L-talose + NADP+ + H+ (product: enzyme Cap5F is responsible for the reduction at C4 of UDP-2-acetamido-2,6-dideoxy-beta-L-arabino-4-hexulose) [Staphylococcus aureus, Staphylococcus aureus Newman]; UDP-2-acetamido-2,6-dideoxy-beta-L-arabino-4-hexulose + NADPH + H+ -> UDP-2-acetamido-2,6-dideoxy-beta-L-talose + NADP+ + H+ (product: enzyme WbjC is responsible for the reduction at C4 of UDP-2-acetamido-2,6-dideoxy-beta-L-arabino-4-hexulose) [Pseudomonas aeruginosa, Pseudomonas aeruginosa O11]
Function: physiological function (involved in biosynthesis of N-acetyl-L-fucosamine. Enzyme Cap5E catalyzes 4,6-dehydration of UDP-N-acetyl-Dglucosamine and 3- and 5-epimerization to yield a mixture of three keto-deoxy-sugars. UDP-2-acetamido-2,6-dideoxy-beta-L-arabino-4-hexulose is subsequently reduced at C4 to UDP-2-acetamido-2,6-dideoxy-L-talose by Cap5F. Incubation of UDP-2-acetamido-2,6-dideoxy-L-talose with Cap5G results in 2-epimerization to N-acetyl-L-fucosamine) [Staphylococcus aureus]; physiological function (involved in biosynthesis of N-acetyl-L-fucosamine. Enzyme WbjB catalyzes 4,6-dehydration of UDP-N-acetyl-Dglucosamine and 3- and 5-epimerization to yield a mixture of three keto-deoxy-sugars. UDP-2-acetamido-2,6-dideoxy-beta-L-arabino-4-hexulose is subsequently reduced at C4 to UDP-2-acetamido-2,6-dideoxy-L-talose by WbjC. Incubation of UDP-2-acetamido-2,6-dideoxy-L-talose with WbjD results in 2-epimerization to N-acetyl-L-fucosamine) [Pseudomonas aeruginosa]
Subunits: x * 43600, SDS-PAGE [Pseudomonas aeruginosa, Staphylococcus aureus]
Molecular weight: 43600 Da (x * 43600, SDS-PAGE) [Pseudomonas aeruginosa, Staphylococcus aureus]
Storage: -20°C, 40% glycerol, stable for several weeks [Pseudomonas aeruginosa, Staphylococcus aureus]
Cloning: expression in Escherichia coli [Pseudomonas aeruginosa, Staphylococcus aureus]
Names used: Cap5F [Staphylococcus aureus]; O11 O-antigen biosynthesis associated epimerase [Pseudomonas aeruginosa]; WbjC [Pseudomonas aeruginosa]